Pathway: acetyl-CoA biosynthesis
Organism: Vibrio cholerae serotype O1 (strain ATCC 39315 / El Tor Inaba N16961)

Class: Metabolic intermediate biosynthesis

Sub-pathway: acetyl-CoA from acetate
Step 1 of 2: Acetate kinase 1, gene ackA1 (VC_1098), UniProt Q9KT07, EC 2.7.2.1
  acetate + ATP = acetyl phosphate + ADP [RHEA:11352]
  Cofactors: Mg(2+), Mn(2+)
  Location: Cytoplasm
  Evidence for the pathway: by sequence model
Step 1 of 2: Acetate kinase 2, gene ackA2 (VC_A0235), UniProt Q9KMT5, EC 2.7.2.1
  acetate + ATP = acetyl phosphate + ADP [RHEA:11352]
  Cofactors: Mg(2+), Mn(2+)
  Location: Cytoplasm
  Function: Catalyzes the formation of acetyl phosphate from acetate and ATP. Can also catalyze the reverse reaction.
  Evidence for the pathway: by sequence model
Step 2 of 2: Phosphate acetyltransferase, gene pta (VC_1097), UniProt Q9KT08, EC 2.3.1.8
  acetyl-CoA + phosphate = acetyl phosphate + CoA [RHEA:19521]
  Location: Cytoplasm
  Function: Involved in acetate metabolism.
